Curated chemical-gene interactions, Comparative Toxicogenomics Database (part 19 of 20)
Organism: Mus musculus

- [Air Pollutants results in increased abundance of [Ozone co-treated with the compound]] which results in decreased expression of TMT1A mRNA (PMID 34911549)
- [Air Pollutants results in increased abundance of [Ozone co-treated with the compound]] which results in decreased expression of TMTC1 mRNA (PMID 34911549)
- [Air Pollutants results in increased abundance of [Ozone co-treated with the compound]] which results in decreased expression of TMTC2 mRNA (PMID 34911549)
- [Air Pollutants results in increased abundance of [Ozone co-treated with the compound]] which results in increased expression of TNC mRNA (PMID 34911549)
- [Air Pollutants results in increased abundance of [Ozone co-treated with the compound]] which results in increased expression of TNF mRNA (PMID 34911549)
- [Air Pollutants results in increased abundance of [Ozone co-treated with the compound]] which results in increased expression of TNF protein (PMID 34911549)
- [the compound co-treated with Ozone] results in increased expression of TNF mRNA (PMID 36303316)
- [Air Pollutants results in increased abundance of [Ozone co-treated with the compound]] which results in increased expression of TNFAIP2 mRNA (PMID 34911549)
- [Air Pollutants results in increased abundance of the compound] which results in increased expression of TNFAIP2 mRNA (PMID 34911549)
- [Air Pollutants results in increased abundance of [Ozone co-treated with the compound]] which results in increased expression of TNFAIP8L1 mRNA (PMID 34911549)
- [Air Pollutants results in increased abundance of [Ozone co-treated with the compound]] which results in decreased expression of TNFAIP8L2 mRNA (PMID 34911549)
- [Air Pollutants results in increased abundance of [Ozone co-treated with the compound]] which results in decreased expression of TNFAIP8L3 mRNA (PMID 34911549)
- [Air Pollutants results in increased abundance of [Ozone co-treated with the compound]] which results in increased expression of TNFRSF11A mRNA (PMID 34911549)
- [Air Pollutants results in increased abundance of [Ozone co-treated with the compound]] which results in increased expression of TNFRSF12A mRNA (PMID 34911549)
- [Air Pollutants results in increased abundance of [Ozone co-treated with the compound]] which results in decreased expression of TNFRSF13B mRNA (PMID 34911549)
- [Air Pollutants results in increased abundance of [Ozone co-treated with the compound]] which results in decreased expression of TNFRSF13C mRNA (PMID 34911549)
- [Air Pollutants results in increased abundance of [Ozone co-treated with the compound]] which results in decreased expression of TNFRSF14 mRNA (PMID 34911549)
- [Air Pollutants results in increased abundance of [Ozone co-treated with the compound]] which results in decreased expression of TNFRSF19 mRNA (PMID 34911549)
- [Air Pollutants results in increased abundance of [Ozone co-treated with the compound]] which results in increased expression of TNFRSF1B mRNA (PMID 34911549)
- [Air Pollutants results in increased abundance of [Ozone co-treated with the compound]] which results in decreased expression of TNFRSF22 mRNA (PMID 34911549)
- [Air Pollutants results in increased abundance of the compound] which results in decreased expression of TNFRSF22 mRNA (PMID 34911549)
- [Air Pollutants results in increased abundance of [Ozone co-treated with the compound]] which results in increased expression of TNFRSF23 mRNA (PMID 34911549)
- [Air Pollutants results in increased abundance of [Ozone co-treated with the compound]] which results in increased expression of TNFRSF9 mRNA (PMID 34911549)
- [Air Pollutants results in increased abundance of [Ozone co-treated with the compound]] which results in decreased expression of TNFSF10 mRNA (PMID 34911549)
- [Air Pollutants results in increased abundance of [Ozone co-treated with the compound]] which results in increased expression of TNFSF13 mRNA (PMID 34911549)
- [Air Pollutants results in increased abundance of the compound] which results in increased expression of TNFSF13 mRNA (PMID 34911549)
- [Air Pollutants results in increased abundance of the compound] which results in increased expression of TNFSF14 mRNA (PMID 34911549)
- [Air Pollutants results in increased abundance of [Ozone co-treated with the compound]] which results in decreased expression of TNFSF15 mRNA (PMID 34911549)
- [Air Pollutants results in increased abundance of [Ozone co-treated with the compound]] which results in increased expression of TNFSF9 mRNA (PMID 34911549)
- [Air Pollutants results in increased abundance of [Ozone co-treated with the compound]] which results in decreased expression of TNFSFM13 mRNA (PMID 34911549)
- [the compound results in increased abundance of Particulate Matter] which results in decreased expression of TNFSFM13 mRNA (PMID 37981204)
- [Air Pollutants results in increased abundance of [Ozone co-treated with the compound]] which results in decreased expression of TNIK mRNA (PMID 34911549)
- [Air Pollutants results in increased abundance of [Ozone co-treated with the compound]] which results in decreased expression of TNIP2 mRNA (PMID 34911549)
- [Air Pollutants results in increased abundance of [Ozone co-treated with the compound]] which results in increased expression of TNIP3 mRNA (PMID 34911549)
- [Air Pollutants results in increased abundance of [Ozone co-treated with the compound]] which results in increased expression of TNN mRNA (PMID 34911549)
- [Air Pollutants results in increased abundance of [Ozone co-treated with the compound]] which results in decreased expression of TNR mRNA (PMID 34911549)
- [Air Pollutants results in increased abundance of [Ozone co-treated with the compound]] which results in decreased expression of TNRC6B mRNA (PMID 34911549)
- [Air Pollutants results in increased abundance of [Ozone co-treated with the compound]] which results in decreased expression of TNS1 mRNA (PMID 34911549)
- [Air Pollutants results in increased abundance of [Ozone co-treated with the compound]] which results in increased expression of TOM1L1 mRNA (PMID 34911549)
- [Air Pollutants results in increased abundance of [Ozone co-treated with the compound]] which results in decreased expression of TOM1L2 mRNA (PMID 34911549)
- [Air Pollutants results in increased abundance of [Ozone co-treated with the compound]] which results in increased expression of TOMM40 mRNA (PMID 34911549)
- [Air Pollutants results in increased abundance of [Ozone co-treated with the compound]] which results in increased expression of TOP2A mRNA (PMID 34911549)
- [Air Pollutants results in increased abundance of [Ozone co-treated with the compound]] which results in decreased expression of TOP2B mRNA (PMID 34911549)
- [Air Pollutants results in increased abundance of [Ozone co-treated with the compound]] which results in increased expression of TOPBP1 mRNA (PMID 34911549)
- [Air Pollutants results in increased abundance of [Ozone co-treated with the compound]] which results in decreased expression of TOX2 mRNA (PMID 34911549)
- [Air Pollutants results in increased abundance of [Ozone co-treated with the compound]] which results in decreased expression of TOX3 mRNA (PMID 34911549)
- [Air Pollutants results in increased abundance of [Ozone co-treated with the compound]] which results in decreased expression of TPCN1 mRNA (PMID 34911549)
- [Air Pollutants results in increased abundance of [Ozone co-treated with the compound]] which results in increased expression of TPD52L2 mRNA (PMID 34911549)
- [Air Pollutants results in increased abundance of [Ozone co-treated with the compound]] which results in increased expression of TPM2 mRNA (PMID 34911549)
- [Air Pollutants results in increased abundance of [Ozone co-treated with the compound]] which results in increased expression of TPMT mRNA (PMID 34911549)
- [Air Pollutants results in increased abundance of [Ozone co-treated with the compound]] which results in decreased expression of TPPP mRNA (PMID 34911549)
- [Air Pollutants results in increased abundance of [Ozone co-treated with the compound]] which results in decreased expression of TPPP3 mRNA (PMID 34911549)
- [Air Pollutants results in increased abundance of [Ozone co-treated with the compound]] which results in decreased expression of TPST1 mRNA (PMID 34911549)
- [Air Pollutants results in increased abundance of [Ozone co-treated with the compound]] which results in decreased expression of TPST2 mRNA (PMID 34911549)
- [Air Pollutants results in increased abundance of [Ozone co-treated with the compound]] which results in increased expression of TPX2 mRNA (PMID 34911549)
- [Air Pollutants results in increased abundance of [Ozone co-treated with the compound]] which results in decreased expression of TRAF1 mRNA (PMID 34911549)
- [Air Pollutants results in increased abundance of [Ozone co-treated with the compound]] which results in decreased expression of TRAF3IP3 mRNA (PMID 34911549)
- [Air Pollutants results in increased abundance of [Ozone co-treated with the compound]] which results in increased expression of TRAF4 mRNA (PMID 34911549)
- [Air Pollutants results in increased abundance of [Ozone co-treated with the compound]] which results in increased expression of TRAIP mRNA (PMID 34911549)
- [Air Pollutants results in increased abundance of [Ozone co-treated with the compound]] which results in decreased expression of TRAK1 mRNA (PMID 34911549)
- [Air Pollutants results in increased abundance of the compound] which results in decreased expression of TRAK1 mRNA (PMID 34911549)
- [Air Pollutants results in increased abundance of [Ozone co-treated with the compound]] which results in decreased expression of TRARG1 mRNA (PMID 34911549)
- [Air Pollutants results in increased abundance of [Ozone co-treated with the compound]] which results in decreased expression of TRBC2 mRNA (PMID 34911549)
- [Air Pollutants results in increased abundance of [Ozone co-treated with the compound]] which results in increased expression of TREM1 mRNA (PMID 34911549)
- [Air Pollutants results in increased abundance of the compound] which results in increased expression of TREM1 mRNA (PMID 34911549)
- [Air Pollutants results in increased abundance of [Ozone co-treated with the compound]] which results in increased expression of TREM2 mRNA (PMID 34911549)
- [Air Pollutants results in increased abundance of the compound] which results in increased expression of TREM3 mRNA (PMID 34911549)
- [Air Pollutants results in increased abundance of [Ozone co-treated with the compound]] which results in decreased expression of TRIL mRNA (PMID 34911549)
- [Air Pollutants results in increased abundance of the compound] which results in increased expression of TRIM10 mRNA (PMID 34911549)
- [Air Pollutants results in increased abundance of [Ozone co-treated with the compound]] which results in decreased expression of TRIM12A mRNA (PMID 34911549)
- [Air Pollutants results in increased abundance of [Ozone co-treated with the compound]] which results in decreased expression of TRIM14 mRNA (PMID 34911549)
- [Air Pollutants results in increased abundance of [Ozone co-treated with the compound]] which results in increased expression of TRIM16 mRNA (PMID 34911549)
- [Air Pollutants results in increased abundance of [Ozone co-treated with the compound]] which results in increased expression of TRIM17 mRNA (PMID 34911549)
- [Air Pollutants results in increased abundance of [Ozone co-treated with the compound]] which results in decreased expression of TRIM30A mRNA (PMID 34911549)
- [Air Pollutants results in increased abundance of [Ozone co-treated with the compound]] which results in decreased expression of TRIM30B mRNA (PMID 34911549)
- [Air Pollutants results in increased abundance of the compound] which results in increased expression of TRIM30B mRNA (PMID 34911549)
- [Air Pollutants results in increased abundance of [Ozone co-treated with the compound]] which results in decreased expression of TRIM30D mRNA (PMID 34911549)
- [Air Pollutants results in increased abundance of [Ozone co-treated with the compound]] which results in decreased expression of TRIM34A mRNA (PMID 34911549)
- [Air Pollutants results in increased abundance of [Ozone co-treated with the compound]] which results in increased expression of TRIM46 mRNA (PMID 34911549)
- [Air Pollutants results in increased abundance of [Ozone co-treated with the compound]] which results in decreased expression of TRIM5 mRNA (PMID 34911549)
- [Air Pollutants results in increased abundance of [Ozone co-treated with the compound]] which results in increased expression of TRIM59 mRNA (PMID 34911549)
- [Air Pollutants results in increased abundance of [Ozone co-treated with the compound]] which results in increased expression of TRIP13 mRNA (PMID 34911549)
- [Air Pollutants results in increased abundance of [Ozone co-treated with the compound]] which results in increased expression of TRMT10B mRNA (PMID 34911549)
- [Air Pollutants results in increased abundance of [Ozone co-treated with the compound]] which results in increased expression of TRMT44 mRNA (PMID 34911549)
- [Air Pollutants results in increased abundance of [Ozone co-treated with the compound]] which results in increased expression of TRMT6 mRNA (PMID 34911549)
- [Air Pollutants results in increased abundance of [Ozone co-treated with the compound]] which results in increased expression of TRMT61A mRNA (PMID 34911549)
- [Air Pollutants results in increased abundance of [Ozone co-treated with the compound]] which results in increased expression of TROAP mRNA (PMID 34911549)
- [Air Pollutants results in increased abundance of [Ozone co-treated with the compound]] which results in decreased expression of TRP53INP1 mRNA (PMID 34911549)
- [Air Pollutants results in increased abundance of [Ozone co-treated with the compound]] which results in decreased expression of TRPC3 mRNA (PMID 34911549)
- [Air Pollutants results in increased abundance of [Ozone co-treated with the compound]] which results in decreased expression of TRPC6 mRNA (PMID 34911549)
- [Air Pollutants results in increased abundance of the compound] which results in increased expression of TRPM7 mRNA (PMID 34911549)
- [Air Pollutants results in increased abundance of [Ozone co-treated with the compound]] which results in decreased expression of TRPV2 mRNA (PMID 34911549)
- [Air Pollutants results in increased abundance of [Ozone co-treated with the compound]] which results in decreased expression of TRPV4 mRNA (PMID 34911549)
- [Air Pollutants results in increased abundance of [Ozone co-treated with the compound]] which results in increased expression of TSC2 mRNA (PMID 34911549)
- [Air Pollutants results in increased abundance of the compound] which results in increased expression of TSC2 mRNA (PMID 34911549)
- [Air Pollutants results in increased abundance of [Ozone co-treated with the compound]] which results in decreased expression of TSC22D3 mRNA (PMID 34911549)
- [Air Pollutants results in increased abundance of the compound] which results in decreased expression of TSC22D3 mRNA (PMID 34911549)
- [Air Pollutants results in increased abundance of the compound] which results in decreased expression of TSFM mRNA (PMID 34911549)
- [Air Pollutants results in increased abundance of [Ozone co-treated with the compound]] which results in increased expression of TSGA10 mRNA (PMID 34911549)
- [Air Pollutants results in increased abundance of [Ozone co-treated with the compound]] which results in increased expression of TSLP mRNA (PMID 34911549)
- [Air Pollutants results in increased abundance of [Ozone co-treated with the compound]] which results in increased expression of TSLP protein (PMID 34911549)
- [the compound co-treated with Ozone] results in increased expression of TSLP mRNA (PMID 36303316)
- [Air Pollutants results in increased abundance of [Ozone co-treated with the compound]] which results in increased expression of TSNAXIP1 mRNA (PMID 34911549)
- [Air Pollutants results in increased abundance of [Ozone co-treated with the compound]] which results in increased expression of TSPAN11 mRNA (PMID 34911549)
- [Air Pollutants results in increased abundance of [Ozone co-treated with the compound]] which results in decreased expression of TSPAN12 mRNA (PMID 34911549)
- [Air Pollutants results in increased abundance of [Ozone co-treated with the compound]] which results in decreased expression of TSPAN13 mRNA (PMID 34911549)
- [Air Pollutants results in increased abundance of [Ozone co-treated with the compound]] which results in decreased expression of TSPAN18 mRNA (PMID 34911549)
- [Air Pollutants results in increased abundance of [Ozone co-treated with the compound]] which results in decreased expression of TSPAN32 mRNA (PMID 34911549)
- [Air Pollutants results in increased abundance of [Ozone co-treated with the compound]] which results in increased expression of TSPAN4 mRNA (PMID 34911549)
- [Air Pollutants results in increased abundance of [Ozone co-treated with the compound]] which results in decreased expression of TSPAN7 mRNA (PMID 34911549)
- [Air Pollutants results in increased abundance of [Ozone co-treated with the compound]] which results in decreased expression of TSPYL2 mRNA (PMID 34911549)
- [Air Pollutants results in increased abundance of [Ozone co-treated with the compound]] which results in decreased expression of TSPYL3 mRNA (PMID 34911549)
- [Air Pollutants results in increased abundance of [Ozone co-treated with the compound]] which results in increased expression of TSPYL5 mRNA (PMID 34911549)
- [Air Pollutants results in increased abundance of [Ozone co-treated with the compound]] which results in increased expression of TSR1 mRNA (PMID 34911549)
- [Air Pollutants results in increased abundance of [Ozone co-treated with the compound]] which results in increased expression of TSSC4 mRNA (PMID 34911549)
- [Air Pollutants results in increased abundance of [Ozone co-treated with the compound]] which results in decreased expression of TTBK2 mRNA (PMID 34911549)
- [Air Pollutants results in increased abundance of [Ozone co-treated with the compound]] which results in decreased expression of TTC14 mRNA (PMID 34911549)
- [Air Pollutants results in increased abundance of the compound] which results in decreased expression of TTC19 mRNA (PMID 34911549)
- [Air Pollutants results in increased abundance of [Ozone co-treated with the compound]] which results in increased expression of TTC22 mRNA (PMID 34911549)
- [Air Pollutants results in increased abundance of [Ozone co-treated with the compound]] which results in decreased expression of TTC28 mRNA (PMID 34911549)
- [Air Pollutants results in increased abundance of [Ozone co-treated with the compound]] which results in increased expression of TTC32 mRNA (PMID 34911549)
- [Air Pollutants results in increased abundance of [Ozone co-treated with the compound]] which results in increased expression of TTC36 mRNA (PMID 34911549)
- [Air Pollutants results in increased abundance of [Ozone co-treated with the compound]] which results in increased expression of TTC39D mRNA (PMID 34911549)
- [Air Pollutants results in increased abundance of [Ozone co-treated with the compound]] which results in increased expression of TTC9 mRNA (PMID 34911549)
- [Air Pollutants results in increased abundance of [Ozone co-treated with the compound]] which results in increased expression of TTF2 mRNA (PMID 34911549)
- [Air Pollutants results in increased abundance of [Ozone co-treated with the compound]] which results in increased expression of TTK mRNA (PMID 34911549)
- [Air Pollutants results in increased abundance of [Ozone co-treated with the compound]] which results in increased expression of TTLL12 mRNA (PMID 34911549)
- [Air Pollutants results in increased abundance of [Ozone co-treated with the compound]] which results in increased expression of TUBA1B mRNA (PMID 34911549)
- [Air Pollutants results in increased abundance of [Ozone co-treated with the compound]] which results in increased expression of TUBA1C mRNA (PMID 34911549)
- [Air Pollutants results in increased abundance of [Ozone co-treated with the compound]] which results in decreased expression of TUBB1 mRNA (PMID 34911549)
- [Air Pollutants results in increased abundance of the compound] which results in increased expression of TUBB1 mRNA (PMID 34911549)
- [Air Pollutants results in increased abundance of [Ozone co-treated with the compound]] which results in increased expression of TUBB3 mRNA (PMID 34911549)
- [Air Pollutants results in increased abundance of [Ozone co-treated with the compound]] which results in decreased expression of TUBB4A mRNA (PMID 34911549)
- [Air Pollutants results in increased abundance of [Ozone co-treated with the compound]] which results in increased expression of TUBB4B mRNA (PMID 34911549)
- [Air Pollutants results in increased abundance of [Ozone co-treated with the compound]] which results in increased expression of TUBB5 mRNA (PMID 34911549)
- [Air Pollutants results in increased abundance of [Ozone co-treated with the compound]] which results in increased expression of TUBB6 mRNA (PMID 34911549)
- [Air Pollutants results in increased abundance of [Ozone co-treated with the compound]] which results in increased expression of TUBD1 mRNA (PMID 34911549)
- [Air Pollutants results in increased abundance of [Ozone co-treated with the compound]] which results in increased expression of TUBE1 mRNA (PMID 34911549)
- [Air Pollutants results in increased abundance of [Ozone co-treated with the compound]] which results in increased expression of TUBG1 mRNA (PMID 34911549)
- [Air Pollutants results in increased abundance of [Ozone co-treated with the compound]] which results in increased expression of TXN1 mRNA (PMID 34911549)
- [Air Pollutants results in increased abundance of the compound] which results in increased expression of TXN1 mRNA (PMID 34911549)
- [Air Pollutants results in increased abundance of [Ozone co-treated with the compound]] which results in decreased expression of TXNIP mRNA (PMID 34911549)
- [Air Pollutants results in increased abundance of [Ozone co-treated with the compound]] which results in increased expression of TYMS mRNA (PMID 34911549)
- [Air Pollutants results in increased abundance of [Ozone co-treated with the compound]] which results in increased expression of UAP1L1 mRNA (PMID 34911549)
- [Air Pollutants results in increased abundance of the compound] which results in decreased expression of UBAC1 mRNA (PMID 34911549)
- [Air Pollutants results in increased abundance of [Ozone co-treated with the compound]] which results in increased expression of UBE2C mRNA (PMID 34911549)
- [Air Pollutants results in increased abundance of [Ozone co-treated with the compound]] which results in increased expression of UBE2D2B mRNA (PMID 34911549)
- [Air Pollutants results in increased abundance of [Ozone co-treated with the compound]] which results in decreased expression of UBE2L6 mRNA (PMID 34911549)
- [Air Pollutants results in increased abundance of [Ozone co-treated with the compound]] which results in decreased expression of UBE2O mRNA (PMID 34911549)
- [Air Pollutants results in increased abundance of the compound] which results in increased expression of UBE2O mRNA (PMID 34911549)
- [Air Pollutants results in increased abundance of [Ozone co-treated with the compound]] which results in increased expression of UBE2S mRNA (PMID 34911549)
- [Air Pollutants results in increased abundance of [Ozone co-treated with the compound]] which results in increased expression of UBE2T mRNA (PMID 34911549)
- [Air Pollutants results in increased abundance of [Ozone co-treated with the compound]] which results in increased expression of UBE2U mRNA (PMID 34911549)
- [Air Pollutants results in increased abundance of [Ozone co-treated with the compound]] which results in increased expression of UBE3A mRNA (PMID 34911549)
- [Air Pollutants results in increased abundance of the compound] which results in increased expression of UBE3A mRNA (PMID 34911549)
- [Air Pollutants results in increased abundance of [Ozone co-treated with the compound]] which results in decreased expression of UBR1 mRNA (PMID 34911549)
- [Air Pollutants results in increased abundance of [Ozone co-treated with the compound]] which results in increased expression of UCHL1 mRNA (PMID 34911549)
- [Air Pollutants results in increased abundance of [Ozone co-treated with the compound]] which results in increased expression of UCHL3 mRNA (PMID 34911549)
- [Air Pollutants results in increased abundance of [Ozone co-treated with the compound]] which results in increased expression of UCHL5 mRNA (PMID 34911549)
- [Air Pollutants results in increased abundance of [Ozone co-treated with the compound]] which results in increased expression of UCK2 mRNA (PMID 34911549)
- [Air Pollutants results in increased abundance of [Ozone co-treated with the compound]] which results in decreased expression of UCP1 mRNA (PMID 34911549)
- [Air Pollutants results in increased abundance of [Ozone co-treated with the compound]] which results in decreased expression of UCP3 mRNA (PMID 34911549)
- [Air Pollutants results in increased abundance of [Ozone co-treated with the compound]] which results in increased expression of UHRF1 mRNA (PMID 34911549)
- the compound inhibits the reaction [Bleomycin results in increased expression of ULK1 protein modified form] (PMID 31302203)
- [Air Pollutants results in increased abundance of [Ozone co-treated with the compound]] which results in increased expression of UMPS mRNA (PMID 34911549)
- [Air Pollutants results in increased abundance of [Ozone co-treated with the compound]] which results in decreased expression of UNC45B mRNA (PMID 34911549)
- [Air Pollutants results in increased abundance of [Ozone co-treated with the compound]] which results in decreased expression of UNC5C mRNA (PMID 34911549)
- [Air Pollutants results in increased abundance of [Ozone co-treated with the compound]] which results in decreased expression of UNC5D mRNA (PMID 34911549)
- [Air Pollutants results in increased abundance of [Ozone co-treated with the compound]] which results in increased expression of UNG mRNA (PMID 34911549)
- [Air Pollutants results in increased abundance of [Ozone co-treated with the compound]] which results in decreased expression of UNKL mRNA (PMID 34911549)
- [Air Pollutants results in increased abundance of [Ozone co-treated with the compound]] which results in decreased expression of UPK1B mRNA (PMID 34911549)
- [Air Pollutants results in increased abundance of [Ozone co-treated with the compound]] which results in decreased expression of UQCC5 mRNA (PMID 34911549)
- [Air Pollutants results in increased abundance of the compound] inhibits the reaction [[Air Pollutants results in increased abundance of Ozone] which results in increased expression of UQCRC2 protein] (PMID 34911549)
- [Air Pollutants results in increased abundance of [Ozone co-treated with the compound]] which results in increased expression of UQCRQ mRNA (PMID 34911549)
- [Air Pollutants results in increased abundance of [Ozone co-treated with the compound]] which results in decreased expression of USHBP1 mRNA (PMID 34911549)
- [Air Pollutants results in increased abundance of [Ozone co-treated with the compound]] which results in decreased expression of USP11 mRNA (PMID 34911549)
- [Air Pollutants results in increased abundance of [Ozone co-treated with the compound]] which results in increased expression of USP43 mRNA (PMID 34911549)
- [Air Pollutants results in increased abundance of [Ozone co-treated with the compound]] which results in increased expression of USP49 mRNA (PMID 34911549)
- [Air Pollutants results in increased abundance of the compound] which results in decreased expression of UTP23 mRNA (PMID 34911549)
- [Air Pollutants results in increased abundance of [Ozone co-treated with the compound]] which affects the expression of UVSSA mRNA (PMID 34911549)
- [Air Pollutants results in increased abundance of the compound] which results in increased expression of UVSSA mRNA (PMID 34911549)
- [Air Pollutants results in increased abundance of [Ozone co-treated with the compound]] which results in increased expression of UXS1 mRNA (PMID 34911549)
- [Air Pollutants results in increased abundance of [Ozone co-treated with the compound]] which results in decreased expression of VAMP2 mRNA (PMID 34911549)
- [Air Pollutants results in increased abundance of [Ozone co-treated with the compound]] which results in decreased expression of VAV3 mRNA (PMID 34911549)
- [Air Pollutants results in increased abundance of [Ozone co-treated with the compound]] which results in increased expression of VCAN mRNA (PMID 34911549)
- [Air Pollutants results in increased abundance of the compound] which results in increased expression of VCAN mRNA (PMID 34911549)
- [Air Pollutants results in increased abundance of [Ozone co-treated with the compound]] which results in increased expression of VCF2 mRNA (PMID 34911549)
- [Air Pollutants results in increased abundance of [Ozone co-treated with the compound]] which results in decreased expression of VEGFA mRNA (PMID 34911549)
- [Air Pollutants results in increased abundance of [Ozone co-treated with the compound]] which results in decreased expression of VEGFD mRNA (PMID 34911549)
- [Air Pollutants results in increased abundance of [Ozone co-treated with the compound]] which results in increased expression of VEPH1 mRNA (PMID 34911549)

Compound: Soot (MeSH D053260)
